Ortholog: P2X purinoceptor 6
KEGG ortholog K05221
Symbol: P2RX6, P2RXL1

## Pathways
Calcium signaling pathway (map04020)
Neuroactive ligand-receptor interaction (map04080)
Neuroactive ligand signaling (map04082)

## Functional classification
KEGG Orthology (KO) > Brite Hierarchies > Protein families: signaling and cellular processes > Ion channels
Ion channels > Ligand-gated channels > ATP-gated cation channel (P2X)

## Genes in model organisms
Homo sapiens (human): P2RX6
Mus musculus (house mouse): P2rx6
Rattus norvegicus (rat): P2rx6

## Cross-references
GO: 0001614 0004931
TC: 1.A.7.1

## References
Urano T et al. Cloning of P2XM, a novel human P2X receptor gene regulated by p53. Cancer Res 57:3281-7 (1997) PMID:9242461
